ER stress-associated miR-346 induction
The Unfolded Protein Response (UPR)-activated Transcription Factor X-box-binding Protein 1 (XBP1) Induces MicroRNA-346 Expression That Targets the Human Antigen Peptide Transporter 1 (TAP1) mRNA and Governs Immune Regulatory Genes. Rafal Bartoszewski, et al. J Biol Chem. 2011 Dec 2;286(48):41862-41870. PMC3308892, F4

ER stress-associated miR-346 induction. Step 1, induction of miR-346 transcription. ER stress activates IRE1α, which splices the XBP1 mRNA, resulting in the translation of sXBP1 protein. sXBP1 enters the nucleus and activates pri-miR-346 transcription. Step 2, target mRNA degradation. Pri-miR-346 enters the miRNA maturation pathway, and in the cytosol, miR-346 is generated. Mir-346 binds to the 3′-UTR of target transcripts and recruits the RNA-induced silencing complex, leading to mRNA decay.

Possible Homo sapiens genes, matched automatically to the figure's text: XBP1, AN, TAP1
